MNXR102294: Cytochrome P450, family 7, subfamily A, polypeptide 1

Reaction: H(+) + cholesterol + O2 + NADPH = 7alpha-hydroxycholesterol + NADP(+) + H2O
Mass and charge balanced.
Compounds:
- H(+) (MNXM1; mnx:PROTON), H, charge 1, SMILES [H+]
- cholesterol (MNXM726122; chebi:16113), C27H46O, charge 0, SMILES CC(C)CCC[C@@H](C)[C@H]1CC[C@H]2[C@@H]3CC=C4C[C@@H](O)CC[C@]4(C)[C@H]3CC[C@]12C
- O2 (MNXM735438; chebi:15379), O2, charge 0, SMILES O=O
- NADPH (MNXM738702; chebi:57783), C21H26N7O17P3, charge -4, SMILES NC(=O)C1=CN([C@@H]2O[C@H](COP(=O)([O-])OP(=O)([O-])OC[C@H]3O[C@@H](N4C=NC5=C4N=CN=C5N)[C@H](OP(=O)([O-])[O-])[C@@H]3O)[C@@H](O)[C@H]2O)C=CC1
- 7alpha-hydroxycholesterol (MNXM39189; chebi:17500), C27H46O2, charge 0, SMILES CC(C)CCC[C@@H](C)[C@H]1CC[C@H]2[C@@H]3[C@H](O)C=C4C[C@@H](O)CC[C@]4(C)[C@H]3CC[C@]12C
- NADP(+) (MNXM5; chebi:58349), C21H25N7O17P3, charge -3, SMILES NC(=O)C1=CC=C[N+]([C@@H]2O[C@H](COP(=O)([O-])OP(=O)([O-])OC[C@H]3O[C@@H](N4C=NC5=C4N=CN=C5N)[C@H](OP(=O)([O-])[O-])[C@@H]3O)[C@@H](O)[C@H]2O)=C1
- H2O (WATER; mnx:WATER), H2O, charge 0, SMILES [H]O[H]
EC numbers: 1.14.13.17 (Transferred entry: 1.14.14.23)

The same reaction in each source database:
- BiGG P4507A1r (Cytochrome P450, family 7, subfamily A, polypeptide 1): H2O H2O + Nicotinamide adenine dinucleotide phosphate + 7 alpha-Hydroxycholesterol = H+ + Nicotinamide adenine dinucleotide phosphate - reduced + O2 O2 + Chsterol c
- ModelSEED rxn01067 (Cholesterol,NADPH:oxygen oxidoreductase (7alpha-hydroxylating); CYP7A1; R01463; cholesterol 7alpha-hydroxylase; cholesterol 7alpha-monooxygenase; cholesterol,NADPH:oxygen oxidoreductase (7alpha-hydroxylating)): NADPH + O2 + H+ + Cholesterol = H2O + NADP + 7alpha-Hydroxycholesterol
- VMH P4507A1r: O2 + h + Nicotinamide adenine dinucleotide phosphate - reduced + cholesterol => Water + Nicotinamide adenine dinucleotide phosphate + 20-hydroxycholesterol
